Reaction: (2E,6Z,9Z,12Z,15Z,18Z)-tetracosahexaenoyl-CoA + FADH2 + 2 H(+) = (6Z,9Z,12Z,15Z,18Z)-tetracosapentaenoyl-CoA + FAD
Mass and charge balanced.

The same reaction in each source database:
- ModelSEED: FAD + (6Z,9Z,12Z,15Z,18Z)-Tetracosapentaenoyl-CoA = FADH2 + (2E,6Z,9Z,12Z,15Z,18Z)-Tetracosahexa-2,6,9,12,15,18-enoyl-CoA

Names: R07950; acyl-CoA oxidase
EC numbers: 1.3.3.6 (acyl-CoA oxidase)
Source identifiers: ModelSEED rxn07740
MetaNetX MNXR150114
